A compound

Properties:
  Formula: C21H34N2O17R2

Reactions:
  UDP-glucuronate + this compound <=> UDP + 3-beta-D-Glucuronosyl-3-beta-D-galactosyl-4-beta-D-galactosyl-O-beta-D-xylosylprotein (R04607, EC 2.4.1.135)

Pathways:
  Glycosaminoglycan biosynthesis - chondroitin sulfate / dermatan sulfate (map00532)
  Metabolic pathways (map01100)

Name of this compound: 3-beta-D-Galactosyl-4-beta-D-galactosyl-O-beta-D-xylosylprotein
KEGG compound C04825
Also called: [Protein]-3-O-(beta-D-galactosyl-(1->3)-beta-D-galactosyl-(1->4)-beta-D-xylosyl)-L-serine

Comment:
  Generic compound in reaction hierarchy
  Same as: G00156

Cross-references:
  PubChem: 7386
